A lipid-related gene of Arabidopsis thaliana (LIPID MAPS Proteome Database).

EC Number: 2.7.7.15
Biophysicochemical Properties: Temperature dependence: Optimum temperature is 30 degrees Celsius. {ECO:0000269 PubMed:12461134};
Catalytic Activity: CTP + phosphocholine = diphosphate + CDP- choline.
Disruption Phenotype: No visible phenotype under normal growth conditions. {ECO:0000269 PubMed:19667100}.
Function: Plays an important role in the biosynthesis of the phospholipid phosphatidylcholine. Catalyzes the formation of CDP- choline. {ECO:0000269 PubMed:19667100}.
Induction: By cold treatment. {ECO:0000269 PubMed:12461134}.
Pathway: Phospholipid metabolism; phosphatidylcholine biosynthesis; phosphatidylcholine from phosphocholine: step 1/2.
Similarity: Belongs to the cytidylyltransferase family. {ECO:0000305}.
KEGG pathways: Glycerophospholipid metabolism; Metabolic pathways
Reactome pathways: Glycerophospholipid biosynthesis; Synthesis of PC
GO function: choline-phosphate cytidylyltransferase activity (IMP)
GO process: CDP-choline pathway (IMP); phosphatidylcholine biosynthetic process (IMP)
Domains: Cytidyltransferase-like domain; Rossmann-like alpha/beta/alpha sandwich fold

The entry described above is CCT2, phosphorylcholine cytidylyltransferase2 (Arabidopsis thaliana).